dibutylnitrosamine
Rattus norvegicus, Comparative Toxicogenomics Database, MeSH C012279

Dibutylnitrosamine results in increased activity of:
- Nras (PMID 3040652)

Interactions in context:
- CYP2B1 protein results in increased hydroxylation of dibutylnitrosamine (PMID 8625499)
